EC 1.10.3.1: catechol oxidase (BRENDA) (part 2 of 6)
Reaction: 2 catechol +

Xu, J.; Zheng, T.; Meguro, S.; Kawachi, S. Purification and characterization of polyphenol oxidase from Henry chestnuts (Castanea henryi) (2004), J. Wood Sci., 50, 260-265.
Organisms: Castanea henryi
Substrates and products: catechol + 1/2 O2 -> 1,2-benzoquinone + H2O; no activity with p-cresol or L-Tyr; pyrogallol + O2 -> ?
Inhibitors (-): naphthol (strong inhibition of the reaction with catechol); orcinol (strong inhibition of the reaction with catechol); p-nitrophenol (strong inhibition of the reaction with catechol); Thiourea (strong inhibition of the reaction with catechol)
Molecular weight: 69000 Da (gel filtration)
pH optimum: 5
Temperature optimum: 40 °C
Thermal stability: 70 °C (30 min, 92% loss of activity)
Names used: polyphenol oxidase; PPO

Hernandez-Romero, D.; Solano, F.; Sanchez-Amat, A. Polyphenol oxidase activity expression in Ralstonia solanacearum (2005), Appl. Environ. Microbiol., 71, 6808-6815.
Organisms: Ralstonia solanacearum
Protein: gene RSc0337
Natural substrates and products: expressionlevels of polyphenol oxidase activity exhibiting enzymes in the organism, overview
Substrates and products: oxidation of this and other o-diphenols to o-quinones
Cloning: gene RSc0337, sequence comparison

Selles-Marchart, S.; Casado-Vela, J.; Bru-Martinez, R. Isolation of a latent polyphenol oxidase from loquat fruit (Eriobotrya japonica Lindl.): kinetic characterization and comparison with the active form (2006), Arch. Biochem. Biophys., 446, 175-185.
Organisms: Rhaphiolepis bibas
Protein: cv. Algerie
Substrates and products: 4-methylcatechol + O2 -> 4-methyl-1,2-benzoquinone + H2O; caffeic acid + O2 -> ?; catechol + 1/2 O2 -> 1,2-benzoquinone + H2O; chlorogenic acid + O2 -> ? (preferred substrate, 50fold faster reaction rate with the particulate, latent enzyme form compared to the soluble active enzyme); DL-isoproterenol + O2 -> ? (the L-isomer is preferred); dopamine + O2 -> ?; epicatechin + O2 -> ?; L-dopa + 1/2 O2 -> L-dopaquinone + H2O (i.e. L-3,4-dihydroxyphenylalanine); substrate specificity of the soluble and particulate enzyme forms, overview; protocatechuic acid + O2 -> ?; pyrocatechol + O2 -> ?; tert-butyl-catechol + O2 -> ? (2fold faster reaction rate with the particulate, latent enzyme form compared to the soluble active enzyme)
Metals and ions: Cu2+ (active site binding)
Inhibitors (-): 2-mercaptoethanol; ascorbate; DTT; glutathione; L-cysteine; sensitivity to inhibitors of the soluble and particulate enzyme forms, overview; NaCl; NaF; Sodium diethyl dithiocarbamate; sodium disulfite; Thiourea; tropolone
KM: temperature and pH dependencis of the two enzyme forms, in absence or presence of SDS; 1 mM for chlorogenic acid (pH 4.5, 25°C, soluble, active enzyme form); 1.2 mM for tert-butyl-catechol (pH 4.5, 25°C, soluble, active enzyme form); 1.23 mM for tert-butyl-catechol (pH 4.5, 25°C, particulate, latent enzyme form); 5.7 mM for chlorogenic acid (pH 4.5, 25°C, particulate, latent enzyme form)
Specific activity: 18.7 µmol/min/mg (partially purified soluble, active enzyme form, substrate tert-butyl-catechol); 91.5 µmol/min/mg (purified particulate, latent enzyme form, substrate tert-butyl-catechol)
Localisation: particle-bound (80% of total activity); soluble (20% of total activity)
Source tissue: fruit
Subunits: monomer (1 x 59200, particulate, latent enzyme form, SDS-PAGE)
Molecular weight: 61200 Da (particulate, latent enzyme form, gel filtration)
pH optimum: 4-6 (dependent on conditions, overview)
pH range: pH profile, overview
Temperature optimum: 30-35 °C (soluble, active enzyme form); 70 °C (particulate, latent enzyme form)
Temperature range: 30-70 °C (70% of maximal activity within at 30-60°C, particulate, latent enzyme form)
Purification: native soluble, active enzyme form partially 3.3fold by ammonium sulfate fractionation, particulate, latent active enzyme form 40fold to homogeneity by phase partitioning in Triton X-114 followed by anion exchange and hydrophobic interaction chromatography, and gel filtration
Names used: polyphenol oxidase; PPO

Kanade, S.R.; Paul, B.; Rao, A.G.A.; Gowda, L.R. The conformational state of polyphenol oxidase from field bean (Dolichos lablab) upon SDS and acid-pH activation (2006), Biochem. J., 395, 551-562.
Organisms: Lablab purpureus
Protein: field bean
Reaction and mechanism: 2 catechol + O2 = 2 1,2-benzoquinone + 2 H2O (the enzymes possesses a core carboxylate essential to activity, this enhanced catalytic efficiency of PPO)
Natural substrates and products: the enzyme is considered as defence oxidative enzyme, is vital the physiological defence strategy adapted by plants to insect herbivory and pathogen attack
Substrates and products: 1-butylcatechol + O2 -> ?; the enzyme shows catecholase and cresolase activities, a type III copper protein that catalyses the O-hydroxylation of monophenols and oxidation of O-diphenols using molecular oxygen
Activators (+): the enzyme is activated on exposure to acid-pH, activation at pH 2.5 and at pH 4.0, reversal of the activation is possible at pH 7.0, the activation by SDS and acidic pH results in a localized conformational change that is anchored around the catalytic site of PPO that alters the microenvironment of an essential glutamic residue, concentration or on exposure to acid-pH, the enzymes possesses a core carboxylate essential to activity, this enhanced catalytic efficiency of PPO, overview; SDS (severalfold activation at concentration below the critical micellar concentration of the enzyme, 15-20% activation at concentration below 0.3 mM, maximal activation at 1.25 mM, the activation by SDS and acidic pH results in a localized conformational change that is anchored around the catalytic site of PPO that alters the microenvironment of an essential glutamic residue)
Inhibitors (-): 1-ethyl-3-(3-dimethylaminopropyl) carbodiimide (irreversible inactivation, second-order rate constants); glycine methyl ester hydrochloride (irreversible inactivation, second-order rate constants); tropolone (pseudo first-order rate constants for inactivation)
KM: the enhancement of kcat upon activation is accompanied by a marked shift in the pH optimum for the oxidation of t-butyl catechol from 4.5 to 6.0, an increased sensitivity to tropolone, altered susceptibility to proteolytic degradation and decreased thermostability
Source tissue: seed
Subunits: the Stokes radius of the native enzyme is found to increase from 49.1 to 75.9 A upon activation of the enzyme, neither SDS nor acid-pH activation brought about any change in the quaternary structure; tetramer
Molecular weight: 12000 Da (gel filtration)
pH optimum: the enhancement of kcat upon activation is accompanied by a marked shift in the pH optimum from pH 4.5 to pH 6.0 for the oxidation of t-butyl catechol from 4.5 to 6.0, an increased sensitivity to tropolone, altered susceptibility to proteolytic degradation and decreased thermostability, overview; 4.5 (native enzyme); 6 (activated enzyme)
pH range: 3-7
Temperature optimum: 25 °C (assay at)
Thermal stability: the activated enzyme is less thermostable than the native enzyme, overview; 40 °C (above, loss in activity)
Purification: native enzyme from seeds
Names used: catecholase; cresolase; polyphenol oxidase; PPO

Khan, K.M.; Maharvi, G.M.; Khan, M.T.H.; Shaikh, A.J.; Perveen, S.; Begum, S.; Choudhary, M.I. Tetraketones: a new class of tyrosinase inhibitors (2006), Bioorg. Med. Chem., 14, 344-351.
Organisms: Agaricus bisporus
Inhibitors (-): 3-aminophenyl-2,2'-methylenebis-(5,5-dimethylcyclohexane-1,3-dione) (IC50: 0.0021 mM); 3-aminophenyl-2,2'-methylenebis-(cyclohexane-1,3-dione) (IC50: 0.00219 mM); 3-chlorophenyl-2,2'-methylenebis-(5,5-dimethylcyclohexane-1,3-dione) (IC50: 0.0032 mM); kojic acid (IC50: 0.016.67 mM); L-mimosine (IC50: 0.00368 mM); synthesis and evaluation of several tetraketones with variable substituents at C-7, IC50 values, overview; phenyl-2,2'-methylenebis-(5,5-dimethylcyclohexane-1,3-dione) (IC50: 0.0026 mM)
IC50: 0.0021 mM for 3-aminophenyl-2,2'-methylenebis-(5,5-dimethylcyclohexane-1,3-dione) (IC50: 0.0021 mM); 0.00219 mM for 3-aminophenyl-2,2'-methylenebis-(cyclohexane-1,3-dione) (IC50: 0.00219 mM); 0.0026 mM for phenyl-2,2'-methylenebis-(5,5-dimethylcyclohexane-1,3-dione) (IC50: 0.0026 mM); 0.0032 mM for 3-chlorophenyl-2,2'-methylenebis-(5,5-dimethylcyclohexane-1,3-dione) (IC50: 0.0032 mM); 0.00368 mM for L-mimosine (IC50: 0.00368 mM); 0.016 mM for kojic acid (IC50: 0.016.67 mM)
Source tissue: commercial preparation
Names used: cf. 1.14.18.1; polyphenol oxidase; PPO; tyrosinase

Khan, K.M.; Mughal, U.R.; Khan, M.T.H.; Perveen, Z.U.S.; Choudhary, M.I. Oxazolones: new tyrosinase inhibitors; synthesis and their structure-activity relationships (2006), Bioorg. Med. Chem., 14, 6027-6033.
Organisms: Agaricus bisporus
Substrates and products: L-dopa + 1/2 O2 -> L-dopaquinone + H2O; multifunctional enzyme
Metals and ions: Cu2+ (copper-containing enzyme)
Inhibitors (-): 2-methyl-4-[(E)-(4-nitrophenyl)methylidene]-1,3-oxazol-5(4H)-one (IC50: 0.00351 mM); 2-methyl-4-[(E)-2-thienylmethylidene]-1,3-oxazol-5-one (IC50: 0.00311 mM); 2-methyl-4-[(E,2Z)-3-phenyl-2-propenyliden]-1,3-oxazol-5(4H)-one (IC50: 0.00123 mM); 3-(acetoyloxy)-2-hydroxy-4-[[5-oxo-2-phenyl-1,3-oxazol-4(5H)-ylidene]methyl]phenylacetate (IC50: 0.00215 mM); 4-[(E)-(4-nitrophenyl)methylidene]-2-phenyl-1,3-oxazol-5(4H)-one (IC50: 0.00323 mM); kojic acid (IC50: 0.016.67 mM); L-mimosine (IC50: 0.00368 mM); synthesis and inhibitory potential of seventeen synthesized oxazolone derivatives, structure-activity relationships, overview
IC50: 0.00123 mM for 2-methyl-4-[(E,2Z)-3-phenyl-2-propenyliden]-1,3-oxazol-5(4H)-one (IC50: 0.00123 mM); 0.00215 mM for 3-(acetoyloxy)-2-hydroxy-4-[[5-oxo-2-phenyl-1,3-oxazol-4(5H)-ylidene]methyl]phenylacetate (IC50: 0.00215 mM); 0.00311 mM for 2-methyl-4-[(E)-2-thienylmethylidene]-1,3-oxazol-5-one (IC50: 0.00311 mM); 0.00323 mM for 4-[(E)-(4-nitrophenyl)methylidene]-2-phenyl-1,3-oxazol-5(4H)-one (IC50: 0.00323 mM); 0.00351 mM for 2-methyl-4-[(E)-(4-nitrophenyl)methylidene]-1,3-oxazol-5(4H)-one (IC50: 0.00351 mM); 0.00368 mM for L-mimosine (IC50: 0.00368 mM); 0.016 mM for kojic acid (IC50: 0.016.67 mM)
Source tissue: commercial preparation
Names used: cf. 1.14.18.1; tyrosinase

Khan, M.T.H.; Choudhary, I.; Rahman, A.U.; Mamedova, R.P.; Agzamova, M.A.; Sultankhodzhaev, M.N.; Isaev, M.I. Tyrosinase inhibition studies of cycloartane and cucurbitane glycosides and their structureactivity relationships (2006), Bioorg. Med. Chem., 14, 6085-6088.
Organisms: Agaricus bisporus
Natural substrates and products: L-dopa + 1/2 O2 -> L-dopaquinone + H2O
Substrates and products: multifunctional enzyme
Metals and ions: Cu2+
Inhibitors (-): askendoside B (IC50 : 0.014 mM); askendoside D; bryoamaride; cucurbitane glycosides (isolated from Bryonia, structureactivity relationships, overview); cycloartane glycosides (isolated from Astragalus sp., structureactivity relationships, overview); cyclocarposide; cycloorbicoside G; cyclosieversioside F; kojic acid; L-mimosine; no inhibition by cycloalpioside D, cycloorbicoside A, askendoside G, and cucurbitacin L
IC50: 0.014 mM for askendoside B (IC50 : 0.014 mM)
Source tissue: commercial preparation
pH optimum: 6.8 (assay at)
Temperature optimum: 25 °C (assay at)
Names used: cf. 1.14.18.1; tyrosinase

Cho, S.J.; Roh, J.S.; Sun, W.S.; Kim, S.H.; Park, K.D. N-Benzylbenzamides: A new class of potent tyrosinase inhibitors (2006), Bioorg. Med. Chem. Lett., 16, 2682-2684.
Organisms: Agaricus bisporus
Substrates and products: L-DOPA + O2 -> ?; the enzyme catalyzes the hydroxylation of monophenols to o-diphenols, monophenolase activity EC 1.14.18.1, and the oxidation of the o-diphenols to o-quinones, diphenolase activity EC 1.10.3.1, cross-reaction analysis, overview
Metals and ions: Cu2+ (copper enzyme)
Inhibitors (-): 2,4-dihydroxy-N-(3,4,5-trihydroxybenzyl)benzamide (IC50: 0.550 mM); 2,4-dihydroxy-N-(4-hydroxybenzyl)benzamide (IC50: 1.820 mM); 3,4,5-trihydroxy-N-(3,4,5-trihydroxybenzyl)benzamide (IC50: 0.555 mM); 3,4,5-trihydroxy-N-(4-hydroxybenzyl)benzamide (IC50: 1.180 mM); 3,4-dihydroxy-N-(3,4,5-trihydroxybenzyl)benzamide (IC50: 0.280 mM); 3,4-dihydroxy-N-(4-hydroxybenzyl)benzamide (IC50: 2.0 mM); 3,5-dihydroxy-N-(3,4,5-trihydroxybenzyl)benzamide (IC50: 0.705 mM); 3,5-dihydroxy-N-(4-hydroxybenzyl)benzamide (IC50: 0.710 mM); kojic acid (IC50: 0.0163 mM); N-(2,4-dihydroxybenzyl)-2,4-dihydroxybenzamide (IC50: 0.029 mM); N-(2,4-dihydroxybenzyl)-3,4,5-trihydroxybenzamide (IC50: 0.017 mM); N-(2,4-dihydroxybenzyl)-3,4-dihydroxybenzamide (IC50: 0.011 mM); N-(2,4-dihydroxybenzyl)-3,5-dihydroxybenzamide (IC50: 0.0022 mM); N-benzyl-2,4-dihydroxybenzamide (IC50: 1.660 mM); N-benzyl-3,4,5-trihydroxybenzamide (IC50: 0.780 mM); N-benzyl-3,4-dihydroxybenzamide (IC50: 2.0 mM); N-benzyl-3,5-dihydroxybenzamide (IC50: 0.700 mM); N-benzylamide (IC50: 1.990 mM); N-benzylbenzamide derivatives (inhibitory potency, structure-activity relationships, overview)
IC50: 0.0022 mM for N-(2,4-dihydroxybenzyl)-3,5-dihydroxybenzamide (IC50: 0.0022 mM); 0.011 mM for N-(2,4-dihydroxybenzyl)-3,4-dihydroxybenzamide (IC50: 0.011 mM); 0.0163 mM for kojic acid (IC50: 0.0163 mM); 0.017 mM for N-(2,4-dihydroxybenzyl)-3,4,5-trihydroxybenzamide (IC50: 0.017 mM); 0.029 mM for N-(2,4-dihydroxybenzyl)-2,4-dihydroxybenzamide (IC50: 0.029 mM); 0.28 mM for 3,4-dihydroxy-N-(3,4,5-trihydroxybenzyl)benzamide (IC50: 0.280 mM); 0.55 mM for 2,4-dihydroxy-N-(3,4,5-trihydroxybenzyl)benzamide (IC50: 0.550 mM); 0.555 mM for 3,4,5-trihydroxy-N-(3,4,5-trihydroxybenzyl)benzamide (IC50: 0.555 mM); 0.7 mM for N-benzyl-3,5-dihydroxybenzamide (IC50: 0.700 mM); 0.705 mM for 3,5-dihydroxy-N-(3,4,5-trihydroxybenzyl)benzamide (IC50: 0.705 mM); 0.71 mM for 3,5-dihydroxy-N-(4-hydroxybenzyl)benzamide (IC50: 0.710 mM); 0.78 mM for N-benzyl-3,4,5-trihydroxybenzamide (IC50: 0.780 mM); 1.18 mM for 3,4,5-trihydroxy-N-(4-hydroxybenzyl)benzamide (IC50: 1.180 mM); 1.66 mM for N-benzyl-2,4-dihydroxybenzamide (IC50: 1.660 mM); 1.82 mM for 2,4-dihydroxy-N-(4-hydroxybenzyl)benzamide (IC50: 1.820 mM); 1.99 mM for N-benzylamide (IC50: 1.990 mM); 2 mM for N-benzyl-3,4-dihydroxybenzamide (IC50: 2.0 mM); 2 mM for 3,4-dihydroxy-N-(4-hydroxybenzyl)benzamide (IC50: 2.0 mM)
Source tissue: commercial preparation
Names used: cf. EC 1.14.18.1; tyrosinase

Kim, Y.J.; Uyama, H. Tyrosinase inhibitors from natural and synthetic sources: structure, inhibition mechanism and perspective for the future (2005), Cell. Mol. Life Sci., 62, 1707-1723.
Organisms: Agaricus bisporus, Homo sapiens, Neurospora crassa, Streptomyces glaucescens, Beta vulgaris
Protein: spinach-beet [Beta vulgaris]
Natural substrates and products: 3,4,5-trihydroxy-L-phenylalanine + O2 -> ? (cytotoxicity of TOPA) [Homo sapiens]; chlorogenic acid + O2 -> ? (formation of a highly reactive o-quinone intermediate which then could interact with NH2 groups of lysine, SCH3 groups of methionines and indole rings of tryptophan in nucleophilic addition and in polymerization reactions, the so-called browning and greening reactions) [Beta vulgaris]; L-tyrosine + L-dopa + O2 -> L-dopa + dopaquinone + H2O [Beta vulgaris, Neurospora crassa, Agaricus bisporus, Streptomyces glaucescens]; L-tyrosine + L-dopa + O2 -> L-dopa + dopaquinone + H2O (pathway of melanin biosynthesis, detailed overview; product: cytotoxicity of L-DOPA) [Homo sapiens]; tyrosinase is known to be a key enzyme in melanin biosynthesis, involved in determining the color of mammalian skin and hair, various dermatological disorders, such as melasma, age spots and sites of actinic damage, arise from the accumulation of an excessive level of epidermal pigmentation [Homo sapiens]
Substrates and products: 3,4,5-trihydroxy-L-phenylalanine + O2 -> ? (i.e. TOPA) [Homo sapiens]; chlorogenic acid + O2 -> ? (formation of a highly reactive o-quinone intermediate) [Beta vulgaris]; L-tyrosine + L-dopa + O2 -> L-dopa + dopaquinone + H2O (product: o-dopaquinone is unstable in aqueous solution and rapidly suffers a non-enzymatic cyclization to leukodopachrome) [Beta vulgaris, Homo sapiens, Neurospora crassa, Agaricus bisporus, Streptomyces glaucescens]; tyrosinase is a copper-containing enzyme that catalyzes two distinct reactions of melanin synthesis: the hydroxylation of tyrosine by monophenolase action and the oxidation of 3,4-dihydroxyphenylalanine (L-DOPA) to o-dopaquinone by diphenolase action [Beta vulgaris, Homo sapiens, Neurospora crassa, Agaricus bisporus, Streptomyces glaucescens]
Cofactors: if L-DOPA is an active cofactor, its formation as an intermediate during o-dopaquinone production is controversial [Beta vulgaris, Homo sapiens, Neurospora crassa, Agaricus bisporus, Streptomyces glaucescens]
Metals and ions: Cu2+ (bound to the enzyme, presently available for any tyrosinases, the central domain contains two copper binding sites, mettyrosinase, the resting form of tyrosinase, contains two tetragonal Cu(II) ions antiferromagnetically coupled through an endogenous bridge, although hydroxide exogenous ligands other than peroxide are bound to the copper site, the exogenous oxygen molecule is bound as peroxide and bridges the two copper centers) [Streptomyces glaucescens]; Cu2+ (bound to the enzyme, the central domain contains two copper binding sites, mettyrosinase, the resting form of tyrosinase, contains two tetragonal Cu(II) ions antiferromagnetically coupled through an endogenous bridge, although hydroxide exogenous ligands other than peroxide are bound to the copper site, the exogenous oxygen molecule is bound as peroxide and bridges the two copper centers) [Beta vulgaris, Homo sapiens, Neurospora crassa, Agaricus bisporus]; H2O2 (the exogenous oxygen molecule is bound as peroxide and bridges the two copper centers, conferring a distinct O2-Cu(II) charge transfer) [Beta vulgaris, Homo sapiens, Neurospora crassa, Agaricus bisporus, Streptomyces glaucescens]
Inhibitors (-): (-)-epigallocatechin [Agaricus bisporus, Beta vulgaris, Homo sapiens, Neurospora crassa, Streptomyces glaucescens]; (-)-epigallocatechin-3-O-gallate [Agaricus bisporus, Beta vulgaris, Homo sapiens, Neurospora crassa, Streptomyces glaucescens]; (R)-HTCCA [Agaricus bisporus, Beta vulgaris, Homo sapiens, Neurospora crassa, Streptomyces glaucescens]; (S)-HTCCA [Agaricus bisporus, Beta vulgaris, Homo sapiens, Neurospora crassa, Streptomyces glaucescens]; 4-hexylresorcinol [Agaricus bisporus, Beta vulgaris, Homo sapiens, Neurospora crassa, Streptomyces glaucescens]; aloesin [Agaricus bisporus, Beta vulgaris, Homo sapiens, Neurospora crassa, Streptomyces glaucescens]; Anisaldehyde (noncompetitive, IC50: 0.320 mM) [Agaricus bisporus, Beta vulgaris, Homo sapiens, Neurospora crassa, Streptomyces glaucescens]; ascorbic acid (inhibition of tyrosinase-catalyzed enzymatic browning by trapping the dopaquinone intermediate with cysteine or ascorbic acid, overview) [Beta vulgaris]; azelaic acid [Agaricus bisporus, Beta vulgaris, Homo sapiens, Neurospora crassa, Streptomyces glaucescens]; captopril [Agaricus bisporus, Beta vulgaris, Homo sapiens, Neurospora crassa, Streptomyces glaucescens]; cinnamaldehyde (noncompetitive, 0.980 mM) [Agaricus bisporus, Beta vulgaris, Homo sapiens, Neurospora crassa, Streptomyces glaucescens]; cuminaldehyde (noncompetitive, IC50: 0.050 mM) [Agaricus bisporus, Beta vulgaris, Homo sapiens, Neurospora crassa, Streptomyces glaucescens]; Cupferron [Agaricus bisporus, Beta vulgaris, Homo sapiens, Neurospora crassa, Streptomyces glaucescens]; cysteine (inhibition of tyrosinase-catalyzed enzymatic browning by trapping the dopaquinone intermediate with cysteine or ascorbic acid, overview) [Beta vulgaris]; davanol [Agaricus bisporus, Beta vulgaris, Homo sapiens, Neurospora crassa, Streptomyces glaucescens]; decahydro-2-naphthyl gallate [Agaricus bisporus, Beta vulgaris, Homo sapiens, Neurospora crassa, Streptomyces glaucescens]; dopastin [Agaricus bisporus, Beta vulgaris, Homo sapiens, Neurospora crassa, Streptomyces glaucescens]; geranyl gallate [Agaricus bisporus, Beta vulgaris, Homo sapiens, Neurospora crassa, Streptomyces glaucescens]; glabrene (mixed-type, IC50: 7.600 mM) [Agaricus bisporus, Beta vulgaris, Homo sapiens, Neurospora crassa, Streptomyces glaucescens]; glabridin (noncompetitive, IC50: 0.004 mM) [Agaricus bisporus, Beta vulgaris, Homo sapiens, Neurospora crassa, Streptomyces glaucescens]; isoliquiritigenin (mixed-type, IC50: 0.047) [Agaricus bisporus, Beta vulgaris, Homo sapiens, Neurospora crassa, Streptomyces glaucescens]; kaempferol [Agaricus bisporus, Beta vulgaris, Homo sapiens, Neurospora crassa, Streptomyces glaucescens]; kojic acid (mixed-type, IC50: 0.014 mM) [Agaricus bisporus, Beta vulgaris, Homo sapiens, Neurospora crassa, Streptomyces glaucescens]; L-mimosine [Agaricus bisporus, Beta vulgaris, Homo sapiens, Neurospora crassa, Streptomyces glaucescens]; luteolin (noncompetitive, IC50: 0.190 mM) [Agaricus bisporus, Beta vulgaris, Homo sapiens, Neurospora crassa, Streptomyces glaucescens]; luteolin 7-O-glucoside (noncompetitive, IC50: 0.500 mM) [Agaricus bisporus, Beta vulgaris, Homo sapiens, Neurospora crassa, Streptomyces glaucescens]; Methimazole [Agaricus bisporus, Beta vulgaris, Homo sapiens, Neurospora crassa, Streptomyces glaucescens]; structure, application and importance of inhibitors, overview [Agaricus bisporus, Beta vulgaris, Neurospora crassa, Streptomyces glaucescens]; melanin plays a crucial protective role against skin photocarcinogenesis, however, the production of abnormal melanin pigmentation is a serious esthetic problem in humans, melanin biosynthesis can be inhibited by avoiding UV exposure, the inhibition of tyrosinase, the inhibition of melanocyte metabolism and proliferation, or the removal of melanin with corneal ablation, overview, structure, application and importance of inhibitors, overview [Homo sapiens]; morin [Agaricus bisporus, Homo sapiens, Neurospora crassa, Streptomyces glaucescens]
Inhibitors (-): morin (competitive, IC50: 2.320 mM) [Beta vulgaris]; quercetin [Agaricus bisporus, Beta vulgaris, Homo sapiens, Neurospora crassa, Streptomyces glaucescens]; tropolone [Agaricus bisporus, Beta vulgaris, Homo sapiens, Neurospora crassa, Streptomyces glaucescens]
IC50: 0.004 mM for glabridin (noncompetitive, IC50: 0.004 mM) [Beta vulgaris, Homo sapiens, Neurospora crassa, Agaricus bisporus, Streptomyces glaucescens]; 0.014 mM for kojic acid (mixed-type, IC50: 0.014 mM) [Beta vulgaris, Homo sapiens, Neurospora crassa, Agaricus bisporus, Streptomyces glaucescens]; 0.047 mM for isoliquiritigenin (mixed-type, IC50: 0.047 mM) [Beta vulgaris, Neurospora crassa, Agaricus bisporus, Streptomyces glaucescens]; 0.05 mM for cuminaldehyde (noncompetitive, IC50: 0.050 mM) [Beta vulgaris, Homo sapiens, Neurospora crassa, Agaricus bisporus, Streptomyces glaucescens]; 0.19 mM for luteolin (noncompetitive, IC50: 0.190 mM) [Beta vulgaris, Homo sapiens, Neurospora crassa, Agaricus bisporus, Streptomyces glaucescens]; 0.32 mM for Anisaldehyde (noncompetitive, IC50: 0.320 mM) [Beta vulgaris, Homo sapiens, Neurospora crassa, Agaricus bisporus, Streptomyces glaucescens]; 0.5 mM for luteolin 7-O-glucoside (noncompetitive, IC50: 0.500 mM) [Beta vulgaris, Homo sapiens, Neurospora crassa, Agaricus bisporus, Streptomyces glaucescens]; 2.32 mM for morin (competitive, IC50: 2.320 mM) [Beta vulgaris]; 7.6 mM for glabrene (mixed-type, IC50: 7.600 mM) [Beta vulgaris, Homo sapiens, Neurospora crassa, Agaricus bisporus, Streptomyces glaucescens]
Localisation: membrane (bound) [Homo sapiens]
Source tissue: melanocyte [Homo sapiens]
Post-translational modification: glycoprotein (13% carbohydrate) [Homo sapiens]
Subunits: monomer (1 * 40000) [Beta vulgaris]; monomer (1 * 46000) [Neurospora crassa]; monomer (1 * 30900) [Streptomyces glaucescens]; monomer (1 * 66700) [Homo sapiens]; tetramer (2 * 134000 + 2 * 43000, alpha2beta2 subunit composition) [Agaricus bisporus]
Molecular weight: 30900 Da (1 * 30900) [Streptomyces glaucescens]; 40000 Da (1 * 40000) [Beta vulgaris]; 43000 Da (2 * 134000 + 2 * 43000, alpha2beta2 subunit composition) [Agaricus bisporus]; 46000 Da (1 * 46000) [Neurospora crassa]; 66700 Da (1 * 66700) [Homo sapiens]; 134000 Da (2 * 134000 + 2 * 43000, alpha2beta2 subunit composition) [Agaricus bisporus]
Application: drug development (the enzyme is a target for development of specific inhibitors to avoid unfavorable enzymatic browning of plant-derived foods by tyrosinase causing decrease in nutritional quality and economic loss of food products) [Beta vulgaris]; nutrition (the enzyme is a target for development of specific inhibitors to avoid unfavorable enzymatic browning of plant-derived foods by tyrosinase causing decrease in nutritional quality and economic loss of food products) [Beta vulgaris]
Names used: diphenolase [Beta vulgaris, Homo sapiens, Neurospora crassa, Agaricus bisporus, Streptomyces glaucescens]; tyrosinase [Beta vulgaris, Homo sapiens, Neurospora crassa, Agaricus bisporus, Streptomyces glaucescens]

Koval,I.A.; Selmeczi, K.; Belle, C.; Philouze, C.; Saint-Aman, E.; Gautier-Luneau, I.; Schuitema, A.M.; van Vliet, M.; Gamez, P.; Roubeau, O.; Lueken, M.; Krebs, B.; Lutz, M.; Spek, A.L.; Pierre, J.L.; Reedijk, J. Catecholase activity of a copper(II) complex with a macrocyclic ligand: unraveling catalytic mechanisms (2006), Chem. Eur. J., 12, 6138 - 6150.
Organisms: Ipomoea batatas
Reaction and mechanism: 2 catechol + O2 = 2 1,2-benzoquinone + 2 H2O (catalytic reaction mechanism of the enzyme in a copper(II) complex with a macrocyclic ligand)
Substrates and products: 3,5-di-tert-butylcatechol + O2 -> 3,5-di-tert-butyl-o-benzoquinone + H2O (mechanism, the rate-determining step is found to change with the substrate to complex ratio, I2+ reacts with DTBCH2, while undergoing a one-electron reduction, leading to the formation of mixed-valence CuIICuIsemiquinone species DTSQ); catechol + 1/2 O2 -> 1,2-benzoquinone + H2O; reduction of dioxygen to dihydrogen peroxide upon catechol oxidation by copper(II) complexes, overview, dioxygen undergoes a two-electron reduction to dihydrogen peroxide, and a second mechanism in which it is converted into water upon four-electron reduction, catecholase activity of a tetranuclear carbonato-bridged copper(II) cluster with the macrocyclic ligand 9,22-dipropyl-1,4,9,14,17,22,27,28,29,30-decaazapentacyclotriacontane-5,7(28),11(29),12,18,20(30),24(27),25-octaene, ferromagnetic interaction between the two copper ions within one macrocyclic ring, and a weak antiferromagnetic interaction between the two neighboring copper ions of two different macrocyclic units, solution stability, electrochemical properties, and crystal structure of (I)2(CF3SO3)4 - 2CH3CN- 4H2O, detailed overview, mechanisms versus a coordination mode of the substrate
Activators (+): hydrogen peroxide (activating at higher concentrations, however, the concentration of dihydrogen peroxide, formed during the reaction, does not reach this level)
KM: kinetics, tetranuclear carbonato-bridged copper(II) cluster with the macrocyclic ligand, overview
Names used: catechol oxidase; catecholase

Granata, A.; Monzani, E.; Bubacco, L.; Casella, L. Mechanistic insight into the activity of tyrosinase from variable-temperature studies in an aqueous/organic solvent (2006), Chemistry, 12, 2504-2514.
Organisms: Streptomyces antibioticus
kcat: 1.7 s-1 for 4-hydroxyphenylpropionic acid (pH 6.8, 10°C, in methanol-glycerol cryosolvent); 1.9 s-1 for tyramine (pH 6.8, 10°C, in methanol-glycerol cryosolvent); 2.24 s-1 for methyl 3-hydroxy-L-tyrosinate (pH 6.8, 10°C, in methanol-glycerol cryosolvent); 3.4 s-1 for methyl 3-hydroxy-L-tyrosinate (pH 6.8, 25°C, in aqueous buffer); 7.4 s-1 for tyramine (pH 6.8, 25°C, in methanol-glycerol cryosolvent); 8.9 s-1 for methyl 3-hydroxy-L-tyrosinate (pH 6.8, 25°C, in methanol-glycerol cryosolvent); 25.9 s-1 for tyramine (pH 6.8, 25°C, in aqueous buffer); 29.9 s-1 for dopamine (pH 6.8, 10°C, in methanol-glycerol cryosolvent); 42 s-1 for L-Dopa (pH 6.8, 10°C, in methanol-glycerol cryosolvent); 43 s-1 for 4-hydroxyphenylpropionic acid (pH 6.8, 25°C, in methanol-glycerol cryosolvent); 66.7 s-1 for 4-hydroxyphenylpropionic acid (pH 6.8, 25°C, in aqueous buffer); 107.4 s-1 for L-Dopa (pH 6.8, 25°C, in aqueous buffer); 133.2 s-1 for dopamine (pH 6.8, 25°C, in methanol-glycerol cryosolvent); 141.1 s-1 for L-Dopa (pH 6.8, 25°C, in methanol-glycerol cryosolvent); 439 s-1 for dopamine (pH 6.8, 25°C, in aqueous buffer)

Selinheimo, E.; Saloheimo, M.; Ahola2, E.; Westerholm-Parvinen, A.; Kalkkinen, N.; Buchert, J.; Kruus, K. Production and characterization of a secreted, C-terminally processed tyrosinase from the filamentous fungus Trichoderma reesei (2006), FEBS J., 273, 4322-4335.
Organisms: Trichoderma reesei
Protein: gene tyr2
Substrates and products: (+)-catechin hydrate + O2 -> ?; (-)-epicatechin + O2 -> ?; L-dopa + 1/2 O2 -> L-dopaquinone + H2O (low activity with the D-isomer, 18% of the activity with the L-isomer); broad substrate specificity, overview, tyrosinase is a mono-oxygenase and a bifunctional enzyme that catalyzes the o-hydroxylation of monophenols and subsequent oxidation of o-diphenols to quinones, the enzyme thus accepts monophenols and diphenols as substrates, and the monophenolase activity is the initial rate-determining reaction; pyrocatechol + O2 -> ?; pyrogallol + O2 -> ?
Metals and ions: Cu2+ (copper-containing metalloprotein)
Inhibitors (-): benzaldehyde; EDTA; no inhibition by kojic acid and 2-mercaptoethanol; NaCl; SDS; Sodium azide
Specific activity: 18.18 µmol/min/mg (purified recombinant enzyme)
Post-translational modification: glycoprotein (recombinant secreted enzyme, glycosylated at its only potential N-glycosylation site, with a glycan consisting of two N-acetylglucosamines and five mannoses, low amounts of shorter glycan forms can be detected at this site); proteolytic modification (the mature protein is processed from the C-terminus by a cleavage of a peptide fragment of about 20 kDa)
Subunits: x * 43200, recombinant enzyme, SDS-PAGE, x * 61151, unprocessed enzyme, sequence calculation, 43 124-43 204, recombinant enzyme, mass spectrometry; N-terminal and C-terminal structural analyses by fragmentation, chromatography, MS and peptide sequencing of the purified recombinant enzyme, overview
Molecular weight: 43200 Da (x * 43200, recombinant enzyme, SDS-PAGE, x * 61151, unprocessed enzyme, sequence calculation, 43 124-43 204, recombinant enzyme, mass spectrometry); 61151 Da (x * 43200, recombinant enzyme, SDS-PAGE, x * 61151, unprocessed enzyme, sequence calculation, 43 124-43 204, recombinant enzyme, mass spectrometry)
pH optimum: 9 (recombinant enzyme)
pH range: 6-9.5 (highest activity and stability within a neutral and alkaline pH range)
Temperature optimum: 30 °C (recombinant enzyme)
pI: 9.5 (isoelectric focusing)
pH stability: highest activity and stability within a neutral and alkaline pH range; 4 (1 h, purified recombinant enzyme, complete loss of activity); 5 (1 h, purified recombinant enzyme, loss of 50% activity); 7 (stable at)
Thermal stability: 30 °C (purified recombinant enzyme, half-life: 18 h); 40 °C (purified recombinant enzyme, half-life: 3,75 h); 50 °C (purified recombinant enzyme, half-life: 15 min)
Cloning: gene tyr2, DNA and amino acid sequence determination and analysis, overexpression in the native host under the strong cbh1 promoter, secretion of the recombinant enzyme into the culture supernatant
Purification: recombinant secreted enzyme 4.9fold from culture supernatant by cation exchange chromatography and gel filtration to homogeneity
Names used: catecholase; diphenolase

Dogan, S.; Arslan, O.; Özen, F. Polyphenol oxidase activity of oregano at different stages (2005), Food Chem., 91, 341-345.
Organisms: Origanum vulgare subsp. hirtum
Protein: from different places in Turkey
Natural substrates and products: catechol + 1/2 O2 -> 1,2-benzoquinone + H2O; PPO activity increases in the transition from the vegetative stage to the generative stage
KM: kinetics and activation energy, dependent on the locality of origin, the growth phase, and the tissue, overview
Localisation: chloroplast; the localisation of PPO in the plant cell depends on the species, age, and, in fruits or vegetables, on maturity, PPO activity increases in the transition from the vegetative stage to the generative stage
Source tissue: leaf; root; stem
pH optimum: 7.2-8 (dependent on the locality of origin, the growth phase, and the tissue, overview)
pH range: 4-9
Temperature optimum: 20-40 °C (dependent on the locality of origin, the growth phase, and the tissue, overview)
Temperature range: 20-70 °C
Purification: native enzyme, partially from stem, root, and leaves, by (NH4)2SO4 precipitation and dialysis
Names used: polyphenol oxidase; PPO